Pyrimidine synthesis pathwayThe de novo pyrimidine biosynthesis pathway (indicated by red arrows) initiates with the CAD enzyme-catalyzed conversion of glutamine, bicarbonate, and aspartate into dihydroorotate
DHODH-mediated mitochondrial redox homeostasis: a novel ferroptosis regulator and promising therapeutic target. Jinghao Cao, et al. Redox Biol. 2025 Sep;85(NA). PMC12314334, F2

The pyrimidine synthesis pathwayThe de novo pyrimidine biosynthesis pathway (indicated by red arrows) initiates with the CAD enzyme-catalyzed conversion of glutamine, bicarbonate, and aspartate into dihydroorotate. Subsequently, DHODH, located in the inner mitochondrial membrane, mediates the oxidation of dihydroorotate to orotate, which is further processed by the bifunctional UMPS enzyme to yield UMP. The process is accompanied by the production of CoQH2, which can inhibit the generation of mitochondrial lipid peroxides, thereby resisting ferroptosis. In contrast, the pyrimidine salvage pathway (denoted by green arrows) utilizes extracellular uridine and cytidine, which are imported into cells via ENTs and CNTs. These nucleosides are then metabolized into UMP and CTP, respectively. Black arrows represent steps common to both pathways

Text mining of the figure suggests these Homo sapiens genes: CAD, UMPS, CDA, UCK2, OMP, DHODH
